Relations of Homo sapiens SMIM5 in Comparative Toxicogenomics Database, through Pathway Commons

SMIM5 is affected by Arsenic [PMID 32525701]; BKM120 [PMID 36139627]; Delta(9)-tetrahydrocannabinol [PMID 29691375]; avobenzone [PMID 31016361]; butanal [PMID 26079696]; cisplatin [PMID 27392435]; ethylparaben [PMID 37690743]; hydroquinone [PMID 31256213]; sotorasib [PMID 36139627]; trametinib [PMID 36139627]; valproic acid [PMID 29154799].